MNXR175650: phospholipase A

Reaction: Lecithin + H2O = 2-Lysophosphatidylcholines + Fatty-Acids
Not balanced or not checked.
Compounds:
- Lecithin (MNXM1107699; seedM:cpd11624), C10H18NO8P*2, charge 0, SMILES [*]C(=O)OCC(COP(=O)([O-])OCC[N+](C)(C)C)OC([*])=O
- H2O (WATER; mnx:WATER), H2O, charge 0, SMILES [H]O[H]
- 2-Lysophosphatidylcholines (MNXM1108005; seedM:cpd21879), C9H19NO7P*, charge 0, SMILES [*]C(=O)OC[C@@H](O)COP(=O)([O-])OCC[N+](C)(C)C
- Fatty-Acids (MNXM728578; seedM:cpd27058), CHO2*, charge 0, SMILES [*]C(=O)O[H]
EC numbers: 3.1.1.4 (phospholipase A2)

The same reaction in each source database:
- ModelSEED rxn20588 (phospholipase A; Lecithinase A; PHOSPHOLIPASE-A2-RXN.c; Phosphatidase; Phosphatidolipase; Phosphatidylcholine 2-acylhydrolase; intracellular membrane-associated calcium-independent phospholipase A2 gamma; lecithinase A; phosphatidylcholine 2-acylhydrolase; phospholipase A2): H2O + Lecithin = H+ + 2-Lysophosphatidylcholines + Fatty-Acids
- ModelSEED rxn20589 (phospholipase A; Lecithinase A; PHOSPHOLIPASE-A2-RXN.e; Phosphatidase; Phosphatidolipase; Phosphatidylcholine 2-acylhydrolase; intracellular membrane-associated calcium-independent phospholipase A2 gamma; lecithinase A; phosphatidylcholine 2-acylhydrolase; phospholipase A2): H2O + Lecithin = H+ + 2-Lysophosphatidylcholines + Fatty-Acids
- ModelSEED rxn37693 (Phosphatidase; Lecithinase A; PHOSPHOLIPASE-A2-RXN.d; Phosphatidolipase; Phosphatidylcholine 2-acylhydrolase; intracellular membrane-associated calcium-independent phospholipase A2 gamma; lecithinase A; phosphatidylcholine 2-acylhydrolase; phospholipase A; phospholipase A2): H2O + Lecithin = H+ + 2-Lysophosphatidylcholines + Fatty-Acids
